Possible Homo sapiens genes, matched automatically to the figure's text: S1PR1, STAT3, CCND1, MYC

Caption: Systemic diagram of the mechanism of S1PR1/STAT3 signaling pathway. S1PR1 regulated the phosphorylation of STAT3 through directly binding to STAT3. Then phosphorylated STAT3 transferred into the nucleus to regulate the transcription of downstream target genes, leading to proliferation promotion and apoptosis inhibition of ESCC cells
Paper: S1PR1 promotes proliferation and inhibits apoptosis of esophageal squamous cell carcinoma through activating STAT3 pathway. Yan Liu, et al. J Exp Clin Cancer Res. 2019;38:369. PMC6706905, F7
Pathway figure: Systemic diagram of the mechanism of S1PR1/STAT3 signaling pathway
